# fatty acid synthase subunit beta, fungi type
KEGG ortholog K00668
Symbol: FAS1
EC: 2.3.1.86

[Reactions catalysed]
Acyl-[acyl-carrier protein] + NADP+ <=> trans-2,3-Dehydroacyl-[acyl-carrier protein] + NADPH + H+ (R01404)
Acetyl-CoA + Acyl-carrier protein <=> CoA + Acetyl-[acyl-carrier protein] (R01624)
Malonyl-CoA + Acyl-carrier protein <=> CoA + Malonyl-[acyl-carrier protein] (R01626)
(3R)-3-Hydroxybutanoyl-[acyl-carrier protein] <=> But-2-enoyl-[acyl-carrier protein] + H2O (R04428)
Butyryl-[acp] + NADP+ <=> But-2-enoyl-[acyl-carrier protein] + NADPH + H+ (R04430)
(3R)-3-Hydroxydecanoyl-[acyl-carrier protein] <=> trans-Dec-2-enoyl-[acp] + H2O (R04535)
(3R)-3-Hydroxyoctanoyl-[acyl-carrier protein] <=> trans-Oct-2-enoyl-[acp] + H2O (R04537)
(3R)-3-Hydroxypalmitoyl-[acyl-carrier protein] <=> trans-Hexadec-2-enoyl-[acp] + H2O (R04544)
(3R)-3-Hydroxytetradecanoyl-[acyl-carrier protein] <=> trans-Tetradec-2-enoyl-[acp] + H2O (R04568)
Dodecanoyl-[acyl-carrier protein] + NADP+ <=> trans-Dodec-2-enoyl-[acp] + NADPH + H+ (R04725)
(3R)-3-Hydroxyhexanoyl-[acyl-carrier protein] <=> trans-Hex-2-enoyl-[acp] + H2O (R04954)
Hexanoyl-[acp] + NADP+ <=> trans-Hex-2-enoyl-[acp] + NADPH + H+ (R04956)
Octanoyl-[acp] + NADP+ <=> trans-Oct-2-enoyl-[acp] + NADPH + H+ (R04959)
Decanoyl-[acp] + NADP+ <=> trans-Dec-2-enoyl-[acp] + NADPH + H+ (R04962)
(3R)-3-Hydroxydodecanoyl-[acyl-carrier protein] <=> trans-Dodec-2-enoyl-[acp] + H2O (R04965)
Tetradecanoyl-[acp] + NADP+ <=> trans-Tetradec-2-enoyl-[acp] + NADPH + H+ (R04967)
Hexadecanoyl-[acp] + NADP+ <=> trans-Hexadec-2-enoyl-[acp] + NADPH + H+ (R04970)
Acetyl-CoA + n Malonyl-CoA + 2n NADPH + 4n H+ <=> Long-chain acyl-CoA + n CoA + n CO2 + 2n NADP+ + n H2O (R05190)
Hexadecanoyl-[acp] + CoA <=> Palmitoyl-CoA + Acyl-carrier protein (R10700)

[Pathways]
Fatty acid biosynthesis (map00061)
Metabolic pathways (map01100)
Fatty acid metabolism (map01212)

[Modules]
Fatty acid biosynthesis, initiation (M00082)
Fatty acid biosynthesis, elongation (M00083)

[Functional classification]
KEGG Orthology (KO) > Brite Hierarchies > Protein families: metabolism > Lipid biosynthesis proteins
Enzymes > 2. Transferases > 2.3  Acyltransferases > 2.3.1  Transferring groups other than aminoacyl groups > 2.3.1.86  fatty-acyl-CoA synthase system
Lipid biosynthesis proteins > Fatty acid synthase > Yeast type

[Genes in model organisms]
Saccharomyces cerevisiae (budding yeast): FAS1
Schizosaccharomyces pombe (fission yeast): fas1

[Cross-references]
GO: 0004321

[References]
Schweizer M et al. The pentafunctional FAS1 gene of yeast: its nucleotide sequence and order of the catalytic domains. Mol Gen Genet 203:479-86 (1986) PMID:3528750
